chlorophyll a degradation I

Source: MetaCyc pathway diagram

Identifier: PWY-5098

Processes:
1. chlorophyll a + H2O => H+ + chlorophyllide a + phytol
   catalysed by: Chlase; chlorophyllase-2 [chloroplast]
2. chlorophyllide a + 2 H+ => Mg2+ + pheophorbide a
   catalysed by: At1g44000
3. pheophorbide a + 2 H+ + O2 + 2 a reduced ferredoxin [iron-sulfur] cluster => epoxypheophorbide a + 2 an oxidized ferredoxin [iron-sulfur] cluster + H2O
   catalysed by: pheophorbide a oxygenase [chloroplast membrane]
4. epoxypheophorbide a + H2O => red chlorophyll catabolite
5. red chlorophyll catabolite + 2 a reduced ferredoxin [iron-sulfur] cluster + 2 H+ => primary fluorescent chlorophyll catabolite + 2 an oxidized ferredoxin [iron-sulfur] cluster
   catalysed by: red chlorophyll catabolite reductase [chloroplast]
6. H2O + H+ + pheophorbide a => pyropheophorbide a + CO2 + MeOH
   catalysed by: PPD
